Key mechanisms of inhibition of smooth muscle cell proliferation by exosomes from mesenchymal stem cells
Mesenchymal stem cell therapy for pulmonary hypertension: an update. Renmei Tian, et al. Front Bioeng Biotechnol. 2025 Nov 25;13(NA). PMC12685926, F3

Key mechanisms of inhibition of smooth muscle cell proliferation by exosomes from mesenchymal stem cells. Preclinical studies have proposed that transplanted mesenchymal stem cell-derived exosomes (MSC-Exo) exert beneficial effects in PH through three primary mechanisms. (Ⅰ) MSC-Exo act on macrophages in PH models, inhibiting the activation of the STAT3 pathway and reducing the transcription and release of inflammatory factors such as IL-33, IL-6, and IL-1β, thereby suppressing cell proliferation and alleviating pulmonary tissue inflammatory responses. (Ⅱ) MSC-Exo target the PDGFR receptor on pulmonary artery smooth muscle cells (PASMCs), inhibiting the PDGF-BB/PDGFR/ERK signaling pathway, reducing the proliferation, anti-apoptotic, and migratory capacities of PASMCs, and thus suppressing pulmonary vascular remodeling. (Ⅲ) After being administered to PH model mice, MSC-Exo regulate the NBL1/TGF-β1/Smad2/3 signaling pathway, inhibiting the proliferation and migration of PASMCs and ultimately alleviating pulmonary vascular lesions. PH, pulmonary hypertension; MSCs, mesenchymal stem cells; LPS, lipopolysaccharide; Exo, exosome; PASMCs, pulmonary artery smooth muscle cell

Text mining of the figure suggests these Homo sapiens genes: MSC, STAT3, NBL1, IL33, IL6, SMAD2, SMAD3
